# STRIPAK complex

Organism: Mammalia
Source: CORUM
Cell line: HeLa cells
Purification: anti tag coimmunoprecipitation
Reference: PMID 18782753

The data highlight a stable, core complex containing PP2A catalytic and scaffolding subunits, striatin(s), Mob3, and STRIP. Since the authors did not specify serine/threonine-protein phosphatase 2A catalytic subunit we used the alpha isoform. Since the authors did not specify the striatin-interacting protein, we used the isoform Strip1

Subunits (5):
- PPP2CA: Serine/threonine-protein phosphatase 2A catalytic subunit alpha isoform
- STRN: Striatin
- MOB4: MOB-like protein phocein
- PPP2R1A: Serine/threonine-protein phosphatase 2A 65 kDa regulatory subunit A alpha isoform
- Strip1: Striatin-interacting protein 1

Synonyms: Striatin-interacting phosphatase and kinase complex
